# Guanine
Organism: Homo sapiens

Receptors in cell-cell communication lists:
- SLC29A2 (Equilibrative nucleoside transporter 2): listed by MEBOCOST; metabolite transporter